A mathematical model

Component NaK
  values: J_NaK_Na_Max = 10.8 mM per s
  K_Na = 0.2 * (1 + K_int / 8.33)
  K_K = 0.1 * (1 + Na_ext / 18.5)
  K_NH4 = 0.2 * K_K
  J_NaK_Na = J_NaK_Na_Max * (Na_int / (Na_int + K_Na))^3 * (K_ext / (K_ext + K_K))^2
  J_NaK_K = (-2) / 3 * J_NaK_Na / (1 + NH4_ext * K_K / (K_ext * K_NH4))
  J_NaK_NH4 = J_NaK_K * (NH4_ext / K_NH4)^1 * (K_K / K_ext)^1

This is Strieter_1992_NaK (CellML model, repository biosimulations/biosimulations-physiome).

Publication: PMID 10894785

This is the CellML description of the Weinstein 2000 quantitative model of AE1 (Cl/HCO3 exchanger)
renal ion transport kidney medullary collecting duct